Pathway figure: Plant-parasitic nematodes: towards understanding molecular players in stress responses
Paper: Plant-parasitic nematodes: towards understanding molecular players in stress responses. François-Xavier Gillet, et al. Ann Bot. 2017 Mar;119(5):775-789. PMC5378187, F ig . 2
Automatic matches of the figure's words to Homo sapiens gene names (unchecked): MIR7-1, NPR1, PRX, CAT

Caption: How do plant-parasitic nematodes alleviate the stress of an apoplast ‘on fire’? A model is proposed to explain the DAF-16 and SKN-1 functions that were orchestrated within different cellular pathways to resist the release of toxic compounds (reactive species and phytoalexins) by the plant cell early in infection. In this model, the nematodes sense the physiological state of the plant cell by detecting reactive species, and they generate an adapted response. The findings illustrated in this figure are based primarily on multi-omic resources from plant-parasitic nematodes and functional genomics data from the nematode model system C. elegans. The plant defence response activates the oxidative pathway, leading to the release of reactive species in the apoplast. At the same time, the plant activates its antioxidant pathway to protect the plant cell from oxidative damage. Secondary metabolism is modulated to produce phytoalexins, which represent xenobiotics to the nematode cell. Additionally, the perception of reactive species leads the nematode cell to activate its oxidative stress response. In C. elegans, this pathway is orchestrated by DAF-16 and SKN-1, two transcription factors that are conserved in the animal kingdom. DAF-16 and SKN-1 are negatively regulated by the insulin/IGF-1 signalling (IIS) pathway and positively regulated by miR-71. As in the plant cell, the activation of the antioxidant pathways has a cytoprotective function. In parallel, ROS-scavenging enzymes can be secreted in the apoplast to mitigate the plant’s oxidative burst. The unfolding protein response (UPR) adapts cellular homeostasis and protects proteins directly from oxidative damage induced by oxidative stress. The detoxification pathway covers the phytoalexins produced by the plant cell to suppress their toxicity. GSH, glutathione; CAT, catalase; PER, peroxidase; PRX, peroxiredoxin; SOD, superoxide dismutase; GPX, glutathione peroxidase; SKN-1, skinhead transcription factor-1; DAF-16, dauer formation 16; DAF-12, dauer formation-12; NPR1, non-pathogenic related protein-1; NOX, NADPH oxidase; MTI, MAMP-triggered immunity; MIR-71, micro RNA-71; IIS, insulin IGF1 signalling.
